Bta-miR-34b controls milk fat biosynthesis via the Akt/mTOR signaling pathway by targeting RAI14 in bovine mammary epithelial cells
Bta-miR-34b controls milk fat biosynthesis via the Akt/mTOR signaling pathway by targeting RAI14 in bovine mammary epithelial cells. Yujuan Wang, et al. J Anim Sci Biotechnol. 2021;12:83. PMC8287749, F9

Path summary diagram of the mechanisms of action of miR-34b in BMECs. miR-34b first fuses with the 3′-UTR of RAI14 and then inhibits the Akt/mTOR signaling pathway, resulting in decreased synthesis of milk fat in bovine mammary epithelial cells
